Iridin
KEGG compound C10465

## Properties
- Formula: C24H26O13
- Exact mass: 522.1373
- Mol weight: 522.45

## Classification
- Lipids > PK  Polyketides > PK12 Flavonoids > PK1205 Isoflavonoids
- Phytochemical compounds > Flavonoids > Isoflavonoids > Isoflavones
- Glycosides > O-glycosides > Flavonoid glycosides > Isoflavones

## Cross-references
- CAS: 491-74-7
- PubChem: 12648
- ChEBI: 5963
- LIPIDMAPS: LMPK12050415
- KNApSAcK: C00010137
- J-GLOBAL: J17.630C
